Complex: Skeletal muscle sarcoglycan complex SGC, beta-gamma-delta-zeta
Organism: Mus musculus
Source: CORUM 5.0

Subunits:
- Sgcb
- Sgcd
- Sgcg
- Sgcz